L-arogenate:2-oxoglutarate aminotransferase
KEGG reaction R07276

Equation:
L-Arogenate + 2-Oxoglutarate <=> Prephenate + L-Glutamate

Compounds:
- L-Glutamate (C00025, C5H9NO4)
- 2-Oxoglutarate (C00026, C5H6O5)
- Prephenate (C00254, C10H10O6)
- L-Arogenate (C00826, C10H13NO5)

Substrate-product pairs:
- L-Glutamate / 2-Oxoglutarate (RC00006)
- Prephenate / L-Arogenate (RC00006)

Pathways:
- Phenylalanine, tyrosine and tryptophan biosynthesis (map00400)
- Metabolic pathways (map01100)
- Biosynthesis of amino acids (map01230)

Modules:
- Phenylalanine biosynthesis, chorismate => arogenate => phenylalanine (M00910)

Enzymes:
- glutamate---prephenate aminotransferase (EC 2.6.1.79)

Orthologs:
- bifunctional aspartate aminotransferase and glutamate/aspartate-prephenate aminotransferase (PAT, AAT, K15849): Arabidopsis AAT

Cross-references:
- RHEA: 22883
